Schematic diagram summarizing the main results obtained in the present study (A) and in a previous report by Oviedo-Boyso et al
The Phosphoinositide-3-Kinase–Akt Signaling Pathway Is Important for Staphylococcus aureus Internalization by Endothelial Cells  . Javier Oviedo-Boyso, et al. Infect Immun. 2011 Nov;79(11):4569-4577. PMC3257907, F8

Schematic diagram summarizing the main results obtained in the present study (A) and in a previous report by Oviedo-Boyso et al. in 2008 () (B).

Candidate Homo sapiens genes, from OCR of the figure and alias matching: PIK3R5, PIK3R4, AKT2, PIK3CA, GSK3B, AKT1, AKT3, PIK3CG, PIK3R3, PIK3CB, PIK3R6, TNF, PIK3CD, TNFRSF1A
